Kinetic measurements of one enzymatic reaction
Haemophilus influenzae: ribitol-5-phosphate 2-dehydrogenase (NADP+) (EC 1.1.1.405), bcs1 (Q48230). Source: Reduction precedes cytidylyl transfer without substrate channeling in distinct active sites of the bifunctional CDP-ribitol synthase from Haemophilus influenzae (PMID 11305920).
  - forward direction; activated by CTP; rate law Michaelis-Menten; recombinant; pH 7.2, 25 °C; concentration(CTP) 8.5e-05 M, kcat 4.1 ± 0.3 s^-1, kcat/Km(D-Ribose 5-phosphate) 1900 M^-1 s^-1, Km(D-Ribose 5-phosphate) 0.0022 ± 0.00028 M

Reaction: H+ + NADPH + D-Ribose 5-phosphate <-> NADP+ + D-Ribitol 5-phosphate (SABIO-RK)
MetaNetX Reaction: MNXR144359